Complex: CTNNB1-TBX5-YAP1 complex
Species: Homo sapiens
Database: CORUM
Functions: DNA-templated transcription
Cell line: HEK 293T cells
Purification: coimmunoprecipitation
Reference: PMID 23245941

Subunits (3):
- CTNNB1 (catenin beta 1): Catenin beta-1
- YAP1 (Yes1 associated transcriptional regulator): Transcriptional coactivator YAP1
- TBX5 (T-box transcription factor 5): T-box transcription factor TBX5
